Reaction: NADH (MNXM10) + Unknown (MNXM1104963) = butane-2,3-diol (MNXM44972) + NAD(+) (MNXM8)
Not balanced or not checked.

The same reaction in each source database:
- SABIO-RK: NAD+ + 2,3-Butanediol = Unknown + NADH + H+

Names: L-iditol 2-dehydrogenase
EC numbers: 1.1.1.14 (L-iditol 2-dehydrogenase)
Source identifiers: SABIO-RK 14889
MetaNetX MNXR172696
